MNXR112596: R09159

Reaction: Benzo[a]pyrene-cis-9,10-dihydrodiol + NAD(+) = NADH + H(+) + benzo[a]pyrene + O2
Mass and charge balanced.
Compounds:
- Benzo[a]pyrene-cis-9,10-dihydrodiol (MNXM10785; chebi:81627), C20H14O2, charge 0, SMILES O[C@@H]1C=CC2=C(C3=CC=C4C=CC=C5C=CC(=C2)C3=C54)[C@@H]1O
- NAD(+) (MNXM8; chebi:57540), C21H26N7O14P2, charge -1, SMILES NC(=O)C1=CC=C[N+]([C@@H]2O[C@H](COP(=O)([O-])OP(=O)([O-])OC[C@H]3O[C@@H](N4C=NC5=C4N=CN=C5N)[C@H](O)[C@@H]3O)[C@@H](O)[C@H]2O)=C1
- NADH (MNXM10; chebi:57945), C21H27N7O14P2, charge -2, SMILES NC(=O)C1=CN([C@@H]2O[C@H](COP(=O)([O-])OP(=O)([O-])OC[C@H]3O[C@@H](N4C=NC5=C4N=CN=C5N)[C@H](O)[C@@H]3O)[C@@H](O)[C@H]2O)C=CC1
- H(+) (MNXM1; mnx:PROTON), H, charge 1, SMILES [H+]
- benzo[a]pyrene (MNXM3216; chebi:29865), C20H12, charge 0, SMILES C1=CC2=CC3=C4C(=C2C=C1)C=CC1=C4C(=CC=C1)C=C3
- O2 (MNXM735438; chebi:15379), O2, charge 0, SMILES O=O
EC numbers: 1.14.12.12 (naphthalene 1,2-dioxygenase)

The same reaction in each source database:
- KEGG R09159: Benzo[a]pyrene + Oxygen + NADH + H+ <=> Benzo[a]pyrene-cis-9,10-dihydrodiol + NAD+
- ModelSEED rxn16021 (R09159): NADH + O2 + H+ + Benzpyrene = NAD + Benzo[a]pyrene-cis-9,10-dihydrodiol
